Curated chemical-gene interactions, Comparative Toxicogenomics Database
Organism: Mus musculus

The compound results in decreased activity of protein:
- Cat (PMID 17541152)

The compound affects the activity of protein:
- Pon1 (PMID 17541152)

Compound: ethinyl estradiol-desogestrel combination (MeSH C442659)
